Organism: Homo sapiens
Category: Drug Action

Compounds and other labels in the diagram
Venlafaxine

Pathway: Venlafaxine Drug Metabolism Action Pathway (PW144413)